Gluconeogenesis in Ureaplasma parvum serovar 3 (strain ATCC 700970)

Class: Carbohydrate biosynthesis

Member: Triosephosphate isomerase, gene tpiA (UU181), UniProt Q9PQW2, EC 5.3.1.1
  D-glyceraldehyde 3-phosphate = dihydroxyacetone phosphate [RHEA:18585]
  Location: Cytoplasm
  Evidence for the pathway: by sequence model
